Pathway figure: Sperm structure and energy production mechanisms in the sperm cytoplasm and mitochondria
Paper: Melatonin and Caffeine Supplementation Used, Respectively, as Protective and Stimulating Agents in the Cryopreservation of Human Sperm Improves Survival, Viability, and Motility after Thawing compared to Traditional TEST-Yolk Buffer. Juliana R. Pariz, et al. Oxid Med Cell Longev. 2019;2019:6472945. PMC6855016, F1

Caption: Sperm structure and energy production mechanisms in the sperm cytoplasm and mitochondria. Energy production is initiated by the glycolytic pathway generating two ATPs and one pyruvate molecule. Pyruvate is essential for the initiation of the acid citric cycle and the oxidative phosphorylation steps of the mitochondrial pathway to produce ATP. Caffeine binds to the adenosine receptor to stimulate the adenylyl cyclase, an enzyme present in mitochondria, leading to the conversion of ATP into cAMP. Protein kinase A (PKA) is activated by cAMP which increases cytochrome c oxidase (COX) activity and oxidative phosphorylation. Caffeine also acts as an inhibitor of phosphodiesterase enzyme activity, inhibiting the degradation of cAMP and promoting an increase in its intracellular concentration.
